A KEGG ortholog group

[Functional classification]
KEGG Orthology (KO) > Brite Hierarchies > Protein families: genetic information processing > Mitochondrial biogenesis
Mitochondrial biogenesis > Mitochondrial quality control factors > Regulator of mitochondrial biogenesis > Other regulator of mitochondrial biogenesis

This ortholog is protein Atossa.
KEGG ortholog K28528
Symbol: ATOS, FAM214

[Genes in model organisms]
Homo sapiens (human): ATOSA, ATOSB
Mus musculus (house mouse): Atosb, Atosa
Drosophila melanogaster (fruit fly): atos
Rattus norvegicus (rat): Atosb, Atosa
Danio rerio (zebrafish): atosa, atosb

[References]
Emtenani S et al. Macrophage mitochondrial bioenergetics and tissue invasion are boosted by an Atossa-Porthos axis in Drosophila. EMBO J 41:e109049 (2022) doi:10.15252/embj.2021109049
